Proteogylcan syndecan-mediated signaling events
Signed pathway graph from NCI-PID. Organism: Homo sapiens.

Syndecan Family activates or gives rise to (+) SDC4; SDC3; SDC2; SDC1

Genes (4): SDC1, SDC2, SDC3, SDC4